Mrps21 (MGI:MGI:1913542)
GO-CAM causal activity model. Organism: Mus musculus.

Other statements:
- Mrps21 (located in mitochondrial inner membrane) [high throughput direct assay: PMID 12865426]
- Mrps21 (located in mitochondrion (part of brain)) [high throughput direct assay: PMID 14651853]
- Mrps21 (located in mitochondrion (part of heart)) [high throughput direct assay: PMID 14651853]
- Mrps21 (located in mitochondrion (part of liver)) [high throughput direct assay: PMID 14651853]
- Mrps21 (located in mitochondrion (part of metanephros)) [high throughput direct assay: PMID 14651853]
- Mrps21 (located in mitochondrion) [high throughput direct assay: PMID 18614015]